Organism: Homo sapiens

Regulation collected from pathway and interaction resources:
- Binding partners, no direction known: UBQLN1 [HPRD, HuRI, IntAct, SPIKE; PMID 16189514, 32296183]; ZNF511 [HINT, HuRI, IntAct; PMID 33961781, 32296183]

Intercellular roles and location: intracellular, transmembrane

Target: TMCO6
Identifier: Q96DC7
Protein name: Transmembrane and coiled-coil domain-containing protein 6